Pathway figure: Biosynthesis of O-GlcNAc
Paper: The multifaceted role of intracellular glycosylation in cytoprotection and heart disease. Priya Umapathi, et al. J Biol Chem. 2024 Jun;300(6). PMC11126959, F2
Automatic matches of the figure's words to Homo sapiens gene names (unchecked): GPI, GFPT1, NAGK, AMDHD2, TH, GNPNAT1, PGM3, OGA

Caption: The biosynthesis of O-GlcNAc. O-GlcNAc transferase (OGT; O15294, EC:2.4.1.255) and O-GlcNAcase (OGA; O60502; EC:3.2.1.169), respectively, catalyze the addition and removal of O-GlcNAc. OGT uses the nucleotide sugar UDP-GlcNAc, which is synthesized by the hexosamine biosynthetic pathway (HBP, boxed). Select OGT and OGA inhibitors are indicated, as well as inhibitors of glutamine-fructose-6-phosphate aminotransferase (GFPT1/2; Q06210/O94808, EC:2.6.1.16), the rate limiting enzyme of the HBP. Other enzymes include: hexokinase (HK; EC:2.7.1.1), glucose-6-phosphate isomerase (GPI; EC:5.3.1.9), glucosamine-6-phosphate isomerase (GNPDA1/2; P46926/Q8TDQ7, EC:3.5.99.6), N-acetyl-D-glucosamine kinase (NAGK; Q9UJ70, EC:2.7.1.59), glucosamine 6-phosphate N-acetyltransferase (GNPAT; Q96EK6, EC:2.3.1.4), N-acetylglucosamine-6-phosphate deacetylase (AMDHD2; Q9Y303, EC:3.5.1.25), phosphoacetylglucosamine mutase (PGM3; O95394; EC:5.4.2.3), UDP-N-acetylhexosamine pyrophosphorylase (UAP; Q16222; EC:2.7.7.83). UniProt identification numbers are listed for human proteins/genes. 5AcSGlcNAc, (2S,3R,4R,5S,6R)-3-acetamido-6-(acetoxymethyl)tetrahydro-2H-thiopyran-2,4,5-triyl triacetate; AZA, azaserine; DON, 6-diazo-5-oxo-L-norleucine; NButGT, (3aR,5R,6S,7R,7aR)-3a,6,7,7a-tetrahydro-5-(hydroxymethyl)-2-propyl-5H-pyrano[3,2-d]thiazole-6,7-diol; OMSI: (αR)-α-[[(1,2-dihydro-2-oxo-6-quinolinyl)sulfonyl]amino]-N-(2-furanylmethyl)-2-methoxy-N-(2-thienylmethyl)-benzeneacetamide; PUGNAc, O-(2-acetamido-2-deoxy-D-glucopyranosylidenamino) N-phenylcarbamate; TMG, thiamet-G
